Organism: Mus musculus

Ligands in cell-cell communication lists:
Wnt5a (Protein Wnt-5a): listed by Baccin 2020, Cain 2020, CellChatDB v2, CellTalkDB, ConnectomeDB2025, LIANA mouse consensus, NicheNet v1, OmniPath ligrecextra, Skelly 2018, Yuzwa 2016; ncWNT signalling; secreted signaling; KEGG: mmu04310; predicted; stimulation; Cytokine; secreted ligand; curators' verdict: correct; PMID 24032637, 25605717, 10557084
Wnt2 (Protein Wnt-2): listed by Baccin 2020, Cain 2020, CellTalkDB, ConnectomeDB2025, NicheNet v1, OmniPath ligrecextra, Skelly 2018, Yuzwa 2016; inferred from the human pair; predicted; stimulation; Cytokine; secreted ligand; curators' verdict: correct; PMID 24032637, 10557084
Wnt7b (Protein Wnt-7b): listed by Baccin 2020, Cain 2020, CellTalkDB, ConnectomeDB2025, NicheNet v1, OmniPath ligrecextra, Skelly 2018, Yuzwa 2016; stimulation; secreted ligand; curators' verdict: not expressed; PMID 24032637, 15923619, 28733458
Wnt3 (Proto-oncogene Wnt-3): listed by Baccin 2020, Cain 2020, CellTalkDB, ConnectomeDB2025, NicheNet v1, OmniPath ligrecextra, Skelly 2018; inferred from the human pair; predicted; stimulation; secreted ligand; curators' verdict: correct; PMID 20667980, 10557084, 28733458
Wnt3a (Protein Wnt-3a): listed by Baccin 2020, Cain 2020, CellTalkDB, ConnectomeDB2025, NicheNet v1, OmniPath ligrecextra, Skelly 2018; predicted; stimulation; secreted ligand; curators' verdict: not expressed; PMID 20667980, 10557084, 25605717, 28733458, 11029007, 10601008, 21078818
Myoc (Myocilin): listed by Baccin 2020, Cain 2020, ConnectomeDB2025, LIANA mouse consensus, OmniPath ligrecextra, Skelly 2018; inferred from the human pair; ecm ligand; curators' verdict: correct; PMID 19188438
Wnt1 (Proto-oncogene Wnt-1): listed by Cain 2020, CellTalkDB, ConnectomeDB2025, NicheNet v1, OmniPath ligrecextra, Skelly 2018; predicted; stimulation; PMID 24032637, 21752258, 22944199, 10557084, 15578921, 16936075
Wnt7a (Protein Wnt-7a): listed by CellTalkDB, ConnectomeDB2025, NicheNet v1, OmniPath ligrecextra; inferred from the human pair; predicted; stimulation; PMID 28803732, 28733458
Wnt11 (Protein Wnt-11): listed by CellChatDB v2, NicheNet v1, OmniPath ligrecextra; ncWNT signalling; secreted signaling; KEGG: mmu04310; predicted; stimulation
Wnt4 (Protein Wnt-4): listed by CellTalkDB, ConnectomeDB2025, OmniPath ligrecextra; stimulation; PMID 22954793, 31216173, 32103204
Wnt5b (Protein Wnt-5b): listed by CellChatDB v2, ConnectomeDB2025, OmniPath ligrecextra; ncWNT signalling; secreted signaling; KEGG: mmu04310; stimulation; PMID 25605717
Wnt8a (Protein Wnt-8a): listed by CellTalkDB, NicheNet v1, OmniPath ligrecextra; predicted; stimulation; PMID 12676325
Wnt10a (Protein Wnt-10a): listed by ConnectomeDB2025, OmniPath ligrecextra; inferred from the human pair; stimulation; PMID 28733458
Wnt9a (Protein Wnt-9a): listed by ConnectomeDB2025, OmniPath ligrecextra; inferred from the human pair; stimulation; PMID 28733458
Celsr1 (Cadherin EGF LAG seven-pass G-type receptor 1): listed by NicheNet v1; predicted
Fat4 (Protocadherin Fat 4): listed by NicheNet v1; predicted
Q8BQD1: listed by OmniPath ligrecextra; stimulation
Ror1 (Inactive tyrosine-protein kinase transmembrane receptor ROR1): listed by OmniPath ligrecextra; stimulation
Ror2 (Tyrosine-protein kinase transmembrane receptor ROR2): listed by OmniPath ligrecextra; stimulation
Ryk (Inactive tyrosine-protein kinase RYK): listed by OmniPath ligrecextra; stimulation
Wnt10b (Protein Wnt-10b): listed by NicheNet v1; predicted
Wnt16 (Protein Wnt-16): listed by OmniPath ligrecextra; stimulation
Wnt6 (Protein Wnt-6): listed by OmniPath ligrecextra; stimulation; PMID 8717036, 12857724
Wnt8b (Protein Wnt-8b): listed by NicheNet v1; predicted
Wnt9b (Protein Wnt-9b): listed by OmniPath ligrecextra; stimulation

Receptor: Fzd1
Protein name: Frizzled-1